benzoyl-CoA reductase subunit D
KEGG ortholog K04115
Symbol: bcrD, badG
EC: 1.3.7.8

Reactions catalysed:
Benzoyl-CoA + Reduced ferredoxin + 2 ATP + 2 H2O <=> Cyclohexa-1,5-diene-1-carbonyl-CoA + Oxidized ferredoxin + 2 Orthophosphate + 2 ADP (R02451)

Pathways:
Benzoate degradation (map00362)
Metabolic pathways (map01100)
Microbial metabolism in diverse environments (map01120)
Degradation of aromatic compounds (map01220)

Modules:
Benzoyl-CoA degradation, benzoyl-CoA => 3-hydroxypimeloyl-CoA (M00541)

Functional classification:
Enzymes > 1. Oxidoreductases > 1.3  Acting on the CH-CH group of donors > 1.3.7  With an iron-sulfur protein as acceptor > 1.3.7.8  benzoyl-CoA reductase

Cross-references:
GO: 0018522

References:
Boll M and Fuchs G. Benzoyl-coenzyme A reductase (dearomatizing), a key enzyme of anaerobic aromatic metabolism. ATP dependence of the reaction, purification and some properties of the enzyme from Thauera aromatica strain K172. Eur J Biochem 234:921-33 (1995) PMID:8575453
Breese K et al. Genes coding for the benzoyl-CoA pathway of anaerobic aromatic metabolism in the bacterium Thauera aromatica. Eur J Biochem 256:148-54 (1998) PMID:9746358
